EC 3.8.1.5: haloalkane dehalogenase (BRENDA) (part 8 of 9)
Reaction: 1-Haloalkane + H2O = a primary alcohol + halide

Protein in uncultured marine bacterium: gene dmmA, formerly curN, from cosmid pLM17 [Gehret 2012]
Natural substrates and products in uncultured marine bacterium: 1,3-dibromopropane + H2O -> 3-bromopropanol + bromide [Gehret 2012]
Substrates and products in uncultured marine bacterium: 1,3-dibromopropane + H2O -> 3-bromopropanol + bromide (preferred substrate) [Gehret 2012]; 1,6-dibromohexane + H2O -> 6-bromohexanol + bromide (low activity) [Gehret 2012]; 1,6-dichlorohexane + H2O -> 6-chlorohexanol + chloride (low activity) [Gehret 2012]; 1,6-diiodohexane + H2O -> 6-iodohexane + iodide (low activity) [Gehret 2012]; bromocyclohexane + H2O -> cyclohexanol + bromide [Gehret 2012]; substrate specificity, overview [Gehret 2012]
KM in uncultured marine bacterium: steady-state kinetics, overview [Gehret 2012]; 0.24 mM for 1,3-dibromopropane (pH and temperature not specified in the publication) [Gehret 2012]
kcat in uncultured marine bacterium: 2.4 s-1 for 1,3-dibromopropane (pH and temperature not specified in the publication) [Gehret 2012]
kcat/KM in uncultured marine bacterium: 10 mM-1 s-1 for 1,3-dibromopropane (pH and temperature not specified in the publication) [Gehret 2012]
Function in uncultured marine bacterium: evolution (DmmA belongs to the haloalkane dehalogenase family, subfamily-II, structure comparisons, overview) [Gehret 2012]; the active site is formed by a pentad consisting of halide-stabilizing Asn78 and Trp145, nucleophile Asp144, base His315, and acid Glu168. DmmA possesses a larg active site binding pocket allowing to accept a range of linear and cyclic substrates including include chlorinated, brominated, and iodinated alkanes of varying length, structure, overview [Gehret 2012]
Variants in uncultured marine bacterium: generation of a truncated enzyme form lacking the N-terminus, DmmAshort, from full-length wild-type enzyme, DmmAlong [Gehret 2012]
Subunits in uncultured marine bacterium: monomer or dimer (dynamic equilibrium between monomeric and dimeric forms) [Gehret 2012]; DmmA adopts the alpha/beta hydrolase fold, consisting of core and lid sub-domains with the active site at the top of the core, which is covered by the lid, quaternary structure comparisons, overview [Gehret 2012]
Crystal structure in uncultured marine bacterium: purified recombinant selenomethionyl and bative DmmAshort and native DmmAlong form, vapor diffusion, for the short form: mixing of equal volumes of protein solution containing 6 mg/mL DmmAshort in 20 mM Tris, pH 7.9, 500 mM NaCl, 10% glycerol, with well solution containing 2.2 M sodium malonate, pH 7.0, 5% glycerol, 20°C, 3-4 days, for the long form: mixing of equal volumes of protein solution containing 14 mg/mL DmmAlong in 20 mM Tris, pH 7.9, 500 mM NaCl, 10% glycerol, with well solution containing 0.6 M lithium sulfate, 27.5% PEG3350, and 0.1 M BisTris, pH 5.5, cryoprotection by 25% PEG400, X-ray diffraction structure determination and analysis at 2.2 A and 2.9 A resolution, respectively [Gehret 2012]
Cloning in uncultured marine bacterium: gene dmmA from cosmid pLM17, DNA and amino acid sequence determination and analysis, sequence comparisons, expression of wild-type and mutants in Escherichia coli strain BL21(DE3) [Gehret 2012]
Purification in uncultured marine bacterium: recombinant wild-type and mutant enzymes from Escherichia coli strain BL21(DE3) by nickel affinity chromatography and gel filtration [Gehret 2012]
Names used in uncultured marine bacterium: DmmA (formerly CurN) [Gehret 2012]; haloalkane dehalogenase [Gehret 2012]; HLD [Gehret 2012]

Protein in Bacillus sp. (in: Bacteria): isolated from contaminated sites in Africa, growth on 1,2-dichloroethane as sole carbon source [Olaniran 2004]
Substrates and products in Bacillus sp. (in: Bacteria): 1,1,2-trichloroethane + H2O -> ? + chloride [Olaniran 2004]; 1,2-dichloroethane + H2O -> 2-chloroethanol + chloride [Olaniran 2004]; dichloromethane + H2O -> ? + chloride [Olaniran 2004]; monochloroacetic acid + H2O -> glycolate + chloride [Olaniran 2004]; tetrachloromethane + H2O -> ? + chloride [Olaniran 2004]; trichloroacetic acid + H2O -> ? + chloride [Olaniran 2004]; trichloromethane + H2O -> ? + chloride [Olaniran 2004]
Specific activity in Bacillus sp. (in: Bacteria): 59 µmol/min/mg (substrate trichloroacetic acid, 35°C, pH 7.5, activity of crude extract) [Olaniran 2004]; 81 µmol/min/mg (substrate trichloroethane, 35°C, pH 9.0, activity of crude extract) [Olaniran 2004]; 82 µmol/min/mg (substrate monochloroacetic acid, 35°C, pH 7.5, activity of crude extract) [Olaniran 2004]; 82 µmol/min/mg (substrate tetrachloromethane, 35°C, pH 9.0, activity of crude extract) [Olaniran 2004]; 106 µmol/min/mg (substrate trichloroethane, 35°C, pH 7.5, activity of crude extract) [Olaniran 2004]; 108 µmol/min/mg (substrate dichloromethane, 35°C, pH 9.0, activity of crude extract) [Olaniran 2004]; 117 µmol/min/mg (substrate trichloromethane, 35°C, pH 9.0, activity of crude extract) [Olaniran 2004]; 151 µmol/min/mg (substrate tetrachloromethane, 35°C, pH 7.5, activity of crude extract) [Olaniran 2004]; 153 µmol/min/mg (substrate trichloromethane, 35°C, pH 7.5, activity of crude extract) [Olaniran 2004]; 164 µmol/min/mg (substrate 1,2-dichloroethane, 35°C, pH 9.0, activity of crude extract) [Olaniran 2004]; 164 µmol/min/mg (substrate dichloromethane, 35°C, pH 7.5, activity of crude extract) [Olaniran 2004]; 223 µmol/min/mg (substrate trichloroacetic acid, 35°C, pH 9.0, activity of crude extract) [Olaniran 2004]; 258 µmol/min/mg (substrate 1,2-dichloroethane, 35°C, pH 7.5, activity of crude extract) [Olaniran 2004]; 317 µmol/min/mg (substrate monochloroacetic acid, 35°C, pH 9.0, activity of crude extract) [Olaniran 2004]

Protein in Burkholderia sp.: isolated from contaminated sites in Africa, growth on 1,2-dichloroethane as sole carbon source [Olaniran 2004]
Substrates and products in Burkholderia sp.: 1,1,2-trichloroethane + H2O -> ? + chloride [Olaniran 2004]; 1,2-dichloroethane + H2O -> 2-chloroethanol + chloride [Olaniran 2004]; dichloromethane + H2O -> ? + chloride [Olaniran 2004]; monochloroacetic acid + H2O -> glycolate + chloride [Olaniran 2004]; tetrachloromethane + H2O -> ? + chloride [Olaniran 2004]; trichloroacetic acid + H2O -> ? + chloride [Olaniran 2004]; trichloromethane + H2O -> ? + chloride [Olaniran 2004]
Specific activity in Burkholderia sp.: 70 µmol/min/mg (substrate trichloroacetic acid, 35°C, pH 7.5, activity of crude extract) [Olaniran 2004]; 94 µmol/min/mg (substrate trichloroethane, 35°C, pH 9.0, activity of crude extract) [Olaniran 2004]; 106 µmol/min/mg (substrate monochloroacetic acid, 35°C, pH 7.5, activity of crude extract) [Olaniran 2004]; 117 µmol/min/mg (substrate tetrachloromethane, 35°C, pH 9.0, activity of crude extract) [Olaniran 2004]; 130 µmol/min/mg (substrate trichloromethane, 35°C, pH 9.0, activity of crude extract) [Olaniran 2004]; 141 µmol/min/mg (substrate dichloromethane, 35°C, pH 9.0, activity of crude extract) [Olaniran 2004]; 141 µmol/min/mg (substrate trichloroethane, 35°C, pH 7.5, activity of crude extract) [Olaniran 2004]; 176 µmol/min/mg (substrate tetrachloromethane, 35°C, pH 7.5, activity of crude extract) [Olaniran 2004]; 188 µmol/min/mg (substrate trichloromethane, 35°C, pH 7.5, activity of crude extract) [Olaniran 2004]; 200 µmol/min/mg (substrate dichloromethane, 35°C, pH 7.5, activity of crude extract) [Olaniran 2004]; 211 µmol/min/mg (substrate 1,2-dichloroethane, 35°C, pH 9.0, activity of crude extract) [Olaniran 2004]; 258 µmol/min/mg (substrate trichloroacetic acid, 35°C, pH 9.0, activity of crude extract) [Olaniran 2004]; 294 µmol/min/mg (substrate 1,2-dichloroethane, 35°C, pH 7.5, activity of crude extract) [Olaniran 2004]; 352 µmol/min/mg (substrate monochloroacetic acid, 35°C, pH 9.0, activity of crude extract) [Olaniran 2004]

Protein in Micrococcus sp.: isolated from contaminated sites in Africa, growth on 1,2-dichloroethane as sole carbon source [Olaniran 2004]
Substrates and products in Micrococcus sp.: 1,1,2-trichloroethane + H2O -> ? + chloride [Olaniran 2004]; 1,2-dichloroethane + H2O -> 2-chloroethanol + chloride [Olaniran 2004]; dichloromethane + H2O -> ? + chloride [Olaniran 2004]; monochloroacetic acid + H2O -> glycolate + chloride [Olaniran 2004]; tetrachloromethane + H2O -> ? + chloride [Olaniran 2004]; trichloroacetic acid + H2O -> ? + chloride [Olaniran 2004]; trichloromethane + H2O -> ? + chloride [Olaniran 2004]
Specific activity in Micrococcus sp.: 66 µmol/min/mg (substrate trichloroethane, 35°C, pH 9.0, activity of crude extract) [Olaniran 2004]; 72 µmol/min/mg (substrate dichloromethane, 35°C, pH 9.0, activity of crude extract) [Olaniran 2004]; 72 µmol/min/mg (substrate tetrachloromethane, 35°C, pH 9.0, activity of crude extract) [Olaniran 2004]; 81 µmol/min/mg (substrate monochloroacetic acid, 35°C, pH 7.5, activity of crude extract) [Olaniran 2004]; 88 µmol/min/mg (substrate trichloroacetic acid, 35°C, pH 7.5, activity of crude extract) [Olaniran 2004]; 96 µmol/min/mg (substrate trichloromethane, 35°C, pH 9.0, activity of crude extract) [Olaniran 2004]; 129 µmol/min/mg (substrate trichloroethane, 35°C, pH 7.5, activity of crude extract) [Olaniran 2004]; 153 µmol/min/mg (substrate dichloromethane, 35°C, pH 7.5, activity of crude extract) [Olaniran 2004]; 153 µmol/min/mg (substrate tetrachloromethane, 35°C, pH 7.5, activity of crude extract) [Olaniran 2004]; 164 µmol/min/mg (substrate trichloromethane, 35°C, pH 7.5, activity of crude extract) [Olaniran 2004]; 176 µmol/min/mg (substrate 1,2-dichloroethane, 35°C, pH 9.0, activity of crude extract) [Olaniran 2004]; 235 µmol/min/mg (substrate trichloroacetic acid, 35°C, pH 9.0, activity of crude extract) [Olaniran 2004]; 270 µmol/min/mg (substrate 1,2-dichloroethane, 35°C, pH 7.5, activity of crude extract) [Olaniran 2004]; 329 µmol/min/mg (substrate monochloroacetic acid, 35°C, pH 9.0, activity of crude extract) [Olaniran 2004]

Protein in Bradyrhizobium elkanii: studied in [Prudnikova 2009]; gene dbeA [Koudelakova 2011]; dbeA (E2RV62) [Nagata 2015]
Natural substrates and products in Bradyrhizobium elkanii: DbeA is less active and has a higher specificity towards brominated and iodinated compounds compared with DbjA [Prudnikova 2009]
Substrates and products in Bradyrhizobium elkanii: 1-chlorobutane + H2O -> 1-butanol + chloride [Koudelakova 2011]; 1-iodobutane + H2O -> 1-butanol + iodide [Koudelakova 2011]; substrate specificity, overview [Koudelakova 2011]
Function in Bradyrhizobium elkanii: evolution (comparison and classification of the substrate specificities of nine members of the HLD family, functional classification compared with one derived on the basis of the enzymes' evolutionary relationships, overview) [Koudelakova 2011]; evolution (the enzyme belongs to the alpha/beta-hydrolase superfamily, subgroup II of HLDs) [Nagata 2015]; physiological function (the enzyme is involved in 1,2-dichloroethane degradation) [Nagata 2015]
Variants in Bradyrhizobium elkanii: construction of deletion mutant DbeADELTACl, mutation in the second halide-binding site [Nagata 2015]
Molecular weight in Bradyrhizobium elkanii: 35000 Da (SDS-PAGE) [Prudnikova 2009]
pH optimum in Bradyrhizobium elkanii: 8.6 (assay at) [Koudelakova 2011]
Temperature optimum in Bradyrhizobium elkanii: 37 °C (assay at) [Koudelakova 2011]
Crystal structure in Bradyrhizobium elkanii: wild type DbeA and mutant enzyme DbeA1, which carries the unique fragment of DbjA, are crystallized using the sitting-drop vapour-diffusion method, in 100 mM Tris-HCl buffer pH 7.5, containing 25% (w/v) PEG 3350 and 130 mM calcium acetate, at 4°C and 20°C [Prudnikova 2009]; crystal structure determination and analysis, PDB ID 4K2A [Nagata 2015]
Cloning in Bradyrhizobium elkanii: expressed in Escherichia coli BL21 (DE3) cells [Prudnikova 2009]; gene dbeA, phylogenetic analysis [Koudelakova 2011]; phylogenetic analysis and tree [Nagata 2015]
Purification in Bradyrhizobium elkanii: Ni-NTA Sepharose column chromatography [Prudnikova 2009]
Names used in Bradyrhizobium elkanii: DbeA [Prudnikova 2009, Koudelakova 2011, Nagata 2015]; HLD [Koudelakova 2011, Nagata 2015]

Protein in Mycolicibacterium rhodesiae JS60: G4I2J6, G4I5P8 (G4I2J6: derived from a vinylchloride contaminated site, using vinylchloride as the sole carbon and energy source for enrichment and isolation, gene dmrA; G4I5P8: derived from a vinylchloride contaminated site, using vinylchloride as the sole carbon and energy source for enrichment and isolation, gene dmrB) [Fung 2015a]; G4I2J6, G4I5P8 [Fung 2015b]
Natural substrates and products in Mycolicibacterium rhodesiae JS60: 1-haloalkane + H2O -> a primary alcohol + halide [Fung 2015a]
Substrates and products in Mycolicibacterium rhodesiae JS60: 1,2-dibromoethane + H2O -> 2-bromoethanol + bromide (high activity) [Fung 2015a]; 1,2-dibromoethane + H2O -> 2-bromoethanol + bromide [Fung 2015a, Fung 2015b]; 1,2-dichloroethane + H2O -> 2-chloroethanol + chloride (low activity) [Fung 2015a, Fung 2015b]; 1,6-dibromohexane + H2O -> 6-bromohexanol + bromide [Fung 2015a]; 1-bromobutane + H2O -> 1-butanol + bromide (best substrate) [Fung 2015a]; 1-bromohexane + H2O -> 1-hexanol + bromide (best substrate) [Fung 2015a]; bromocyclohexane + H2O -> cyclohexanol + bromide (low activity) [Fung 2015a]; no or poor activity with 1,1,2-trichloroethane and chloroform [Fung 2015a]; no or poor activity with chloroform [Fung 2015a]; 1,2-dibromoethane + H2O -> 2-bromoethanol + bromide (about 90% of the specific activity compared to 1-bromobutane, enzyme form DmrA) [Fung 2015b]; 1,2-dibromoethane + H2O -> 2-bromoethanol + bromide (about 45% of the specific activity compared to 1-bromohexane, enzyme form DmrB) [Fung 2015b]; 1,6-dibromohexane + H2O -> 6-bromohexanol + bromide (about 45% of the specific activity compared to 1-bromohexane, enzyme form DmrB) [Fung 2015b]; active against C2-C6 haloalkanes, with a preference for brominated linear substrates, enzyme form DmrA [Fung 2015b]; enzyme DmrA is active against mono- and dihalogenated alkanes up to six carbons in length and favours brominated species over iodinated or chlorinated ones and linear substrates over cyclic ones [Fung 2015b]; no activity with chloroform and 1,1,2-trichloroethane [Fung 2015b]; active against C2-C6 haloalkanes, with a preference for brominated linear substrates [Fung 2015b]; no activity with chloroform [Fung 2015b]

Protein in Rhodococcus sp.: GJ70, gram-positive actinomycete-like organism [Prince 1994]; dhaA (P0A3G3) (recombinant enzyme) [Banas 2006]; dhaA (P0A3G3) [Silberstein 2007, Chovancova 2007]; gene dhaA [Nagata 2015]
Natural substrates and products in Rhodococcus sp.: 1,2,3-trichloropropane + H2O => 2,3-dichlorpropane-1-ol + chloride [Banas 2006]; 1-haloalkane + H2O -> a primary alcohol + halide [Silberstein 2007]; 1-haloalkane + H2O -> a primary alcohol + halide (subfamily HLD-II, substrates larger, beta-substituted) [Chovancova 2007]
Substrates and products in Rhodococcus sp.: haloalkane + H2O -> alcohol + halide (broad specificity) [Prince 1994]; 1,2,3-trichloropropane + H2O -> 2,3-dichloropropan-1-ol + chloride (product: prefered formation of R-enantiomer due to a specific interaction of substrate with residue N41) [Banas 2006]
Function in Rhodococcus sp.: evolution (the enzyme belongs to the alpha/beta-hydrolase superfamily, subgroup II of HLDs) [Nagata 2015]
Variants in Rhodococcus sp.: C176Y (threefold increase in catalytic efficiency for substrate 1,2,3-trichloropropane. Mutation modifies the protein access and export routes) [Banas 2006]; C176Y (mutant with a threefold higher catalytic efficiency for 1,2,3-trichloropropane dehalogenation) [Banas 2006]
Cloning in Rhodococcus sp.: phylogenetic analysis and tree [Nagata 2015]
Application in Rhodococcus sp.: environmental protection (because the halogenated substrates are often environmentally toxic industrial byproducts, the enzyme has been suggested to be an useful catalyst for biodegradation and bioremediation) [Silberstein 2007]
Names used in Rhodococcus sp.: DhaA [Banas 2006, Silberstein 2007, Nagata 2015]; haloalkane dehalogenase [Banas 2006, Silberstein 2007, Chovancova 2007]; DhaA (phylogenetic analysis, subfamily HLD-II) [Chovancova 2007]; HLD [Nagata 2015]

Protein in Agrobacterium tumefaciens C58 / ATCC 33970: E2RV69 (gene datA) [Hasan 2011, Nagata 2015, Hasan 2013]; gene datA [Koudelakova 2011]; E2RV69 [Guan 2014]
Natural substrates and products in Agrobacterium tumefaciens C58 / ATCC 33970: enzyme DatA hydrolyzes brominated and iodinated compounds, leading to the generation of the corresponding alcohol, a halide ion, and a proton [Guan 2014]
Substrates and products in Agrobacterium tumefaciens C58 / ATCC 33970: 1,3-dibromopropane + H2O -> 3-bromo-1-propanol + bromide [Hasan 2011]; 1-bromohexane + H2O -> n-hexanol + bromide [Hasan 2011]; 1-chlorohexane + H2O -> n-hexanol + chloride [Hasan 2011]; 1-iodohexane + H2O -> n-hexanol + iodide [Hasan 2011]; DatA shows excellent enantioselectivity toward racemic mixtures of chiral brominated alkanes and esters, racemic beta-bromoalkanes and alpha-bromoesters, overview. No activity with methyl and ethyl 2-bromobutyrate [Hasan 2011]; 1-chlorobutane + H2O -> 1-butanol + chloride [Koudelakova 2011]; 1-iodobutane + H2O -> 1-butanol + iodide [Koudelakova 2011]; substrate specificity, overview [Koudelakova 2011]; 1,3-dibromopropane + H2O -> 3-bromopropanol + bromide [Guan 2014]; 1,2-dibromoethane + H2O -> 2-bromoethanol + bromide (high activity) [Hasan 2013]; 1-bromobutane + H2O -> butanol + bromide [Hasan 2013]; 1-iodobutane + H2O -> butanol + iodide [Hasan 2013]; 1-iodopropane + H2O -> propanol + iodide [Hasan 2013]; substrate specificity, substrate docking and molecular modelling, overview. No activity with 2,3-dichloropropene, chlorocyclohexane, 1,2,3-trichloropropane, 1,2-dichloropropane, and 1,2-dichloroethane [Hasan 2013]

Protein in Rhodobacteraceae: Rhb, isolated from a Polychaeta worm [Novak 2014]
Substrates and products in Rhodobacteraceae: 1,2-dibromoethane + H2O -> 2-bromoethanol + bromide [Novak 2014]; 1,3-dibromopropane + H2O -> 3-bromopropanol + bromide [Novak 2014]; 1,4-dichlorobutane + H2O -> 4-chlorobutanol + chloride [Novak 2014]; 1,6-dichlorohexane + H2O -> 6-chlorohexanol + chloride [Novak 2014]; 1-bromohexane + H2O -> hexanol + bromide [Novak 2014]; 1-bromooctane + H2O -> octanol + bromide [Novak 2014]; 2-chloropropane + H2O -> ethanol + chloride [Novak 2014]; cyclohexylbromide + H2O -> cyclohexanol + bromide [Novak 2014]; cyclohexylchloride + H2O -> cyclohexanol + chloride [Novak 2014]; no activity with 1,2-dichloroethane, 1,2-dichloropropane, and 1,2-dichloro-3-propanol [Novak 2014]
Function in Rhodobacteraceae: the active sites of Han enzymes are characterised by a catalytic pentad. This consists of a catalytic triad and a stabilizing pair of residues. The catalytic triad consists of Asp106 (located between beta-strand 5 and alpha-helix 2), His271 (located between beta-strand 8 and 310 helix 9) and Glu130 (located within beta-strand 6). The side chains of Trp107 and Asn36 bind the substrate halogen, while their main chain nitrogen atoms form the oxyanion hole. The HLD active site is built up of an entrance tunnel and a hydrophobic pocket for substrate binding. The residues lining the substrate pocket mainly belong to the cap domain and define substrate specificity. Minor differences in the substrate pocket can dramatically affect the substrate specificity of very similar HLDs [Novak 2014]
pH optimum in Rhodobacteraceae: 8.2 (assay at) [Novak 2014]
Crystal structure in Rhodobacteraceae: purified recombinant His-tagged enzyme free or in complex with substrate 1-bromohexane, microbatch crystallization screening, mixing of 10 mg/ml protein in 0.15 M MgCl2, 0.1 M Tris-HCl, with precipitant 15% PEG 4000, pH 8.0, at 18°C, for substrate complex, soaking the HanR crystal for 1 min in 0.1 M Tris-HCl, 20% PEG 3350, 30% PEG 400, 25 mM 1-bromohexane, pH 4.0, X-ray diffraction structure determination and analysis at 1.61-1.67 A resolution, molecular replacement using the LinB model, PDB ID 1CV2 [Novak 2014]
Cloning in Rhodobacteraceae: HanR, DNA and amino acid sequence determination and analysis, recombinant expression of N-terminally His-tagged enzyme in Escherichia coli strain BL21-CodonPlus (DE3) Rosetta2 [Novak 2014]
Purification in Rhodobacteraceae: recombinant N-terminally His-tagged enzyme from Escherichia coli strain BL21-CodonPlus (DE3) Rosetta2 by nickel affinity chromatography, ultrafiltration, and gel filtration [Novak 2014]
Names used in Rhodobacteraceae: HanR [Novak 2014]; HLD [Novak 2014]

Protein in Sphingobium indicum UT26: studied in [Sharma 2006, Biedermannova 2012, Okai 2013]; A8CFB7 [Ito 2007]; gene linB [Koudelakova 2011]; linB (P51698) (gene linB) [Nagata 2015]; linB (D4Z2G1) [Gross 2016]
Natural substrates and products in Sphingobium indicum UT26: beta-hexachlorocyclohexane + H2O -> 2,3,4,5,6-pentachlorocyclohexanol + chloride [Ito 2007]
Substrates and products in Sphingobium indicum UT26: 2,3,4,5,6-pentachlorohexanol + H2O -> tetrachlorocyclohexanediol + chloride [Sharma 2006]; beta-hexachlorocyclohexane + H2O -> 2,3,4,5,6-pentachlorocyclohexanol + chloride [Sharma 2006, Okai 2013]; beta-hexachlorocyclohexane + H2O -> 2,3,4,5,6-pentachlorocyclohexanol + chloride (no further degradation of product) [Sharma 2006]; gamma-hexachlorocyclohexane + H2O -> 2,3,4,5,6-pentachlorocyclohexanol + chloride [Sharma 2006]; gamma-hexachlorocyclohexane + H2O -> 2,3,4,5,6-pentachlorocyclohexanol + chloride (product: no further degradation of product) [Sharma 2006]; 1-chlorobutane + H2O -> 1-butanol + chloride [Koudelakova 2011]; 1-iodobutane + H2O -> 1-butanol + iodide [Koudelakova 2011]; substrate specificity, overview [Koudelakova 2011]; 1-haloalkane + H2O -> a primary alcohol + halide [Biedermannova 2012]; 2,3,4,5,6-pentachlorocyclohexanol + H2O -> 2,3,5,6-tetrachlorocyclohexane-1,4-diol + chloride [Okai 2013]; rac-1,3-dibromobutane + H2O -> (S)-butane-1,3-diol + bromide (hydrolytic dehalogenation of rac-1,3-dibromobutane proceeds in a sequential fashion: initial formation of intermediate haloalcohols followed by a second hydrolytic step to produce the final diol. Intermediate haloalcohols formed with moderate to good enantiomeric excess ((S)-4-bromobutan-2-ol: up to 87%). (S)-butane-1,3-diol is formed at a maximum enantiomeric excess of 35% before full hydrolysis furnished the racemic diol product) [Gross 2016]

Protein in Rhodopirellula baltica: dhlA (Q7UF99) [Chovancova 2007]; gene drbA [Koudelakova 2011]; G3XCP3 (gene drbA) [Nagata 2015]
Natural substrates and products in Rhodopirellula baltica: 1-haloalkane + H2O -> a primary alcohol + halide (subfamily HLD-III, unknown substrates) [Chovancova 2007]
Substrates and products in Rhodopirellula baltica: 1-chlorobutane + H2O -> 1-butanol + chloride [Koudelakova 2011]; 1-iodobutane + H2O -> 1-butanol + iodide [Koudelakova 2011]; substrate specificity, overview [Koudelakova 2011]
Function in Rhodopirellula baltica: evolution (comparison and classification of the substrate specificities of nine members of the HLD family, functional classification compared with one derived on the basis of the enzymes' evolutionary relationships, overview) [Koudelakova 2011]; evolution (the enzyme belongs to the alpha/beta-hydrolase superfamily, subgroup III of HLDs) [Nagata 2015]
pH optimum in Rhodopirellula baltica: 8.6 (assay at) [Koudelakova 2011]
Temperature optimum in Rhodopirellula baltica: 37 °C (assay at) [Koudelakova 2011]
Cloning in Rhodopirellula baltica: gene drbA, phylogenetic analysis [Koudelakova 2011]; phylogenetic analysis and tree [Nagata 2015]
Names used in Rhodopirellula baltica: DrbA (phylogenetic analysis, subfamily HLD-III) [Chovancova 2007]; haloalkane dehalogenase [Chovancova 2007]; DrbA [Koudelakova 2011, Nagata 2015]; HLD [Koudelakova 2011, Nagata 2015]

Protein in Rhodococcus rhodochrous NCIMB 13064: NCIMB 13064 [Damborsky 1999]; enzyme DhaA [Bosma 2003]; dhaA (P0A3G2) (NCIMB 13064) [Stsiapanava 2008]; gene dhaA [Koudelakova 2011]; dhaA (P0A3G2) (gene dhaA) [Nagata 2015]; dhaA (P0A3G2) [Wang 2019]
Substrates and products in Rhodococcus rhodochrous NCIMB 13064: haloalkane + H2O -> alcohol + halide (comparison of substrate specificities and classification) [Damborsky 1999]; 1,2,3-tribromopropane + H2O -> 2,3-dibromo-1-propanol + bromide [Bosma 2003]; 1,2,3-trichloropropane + H2O -> 2,3-dichloro-1-propanol + chloride (low activity) [Bosma 2003]; 1-bromopropane + H2O -> propanol + bromide [Bosma 2003]; 1-chloropropane + H2O -> propanol + chloride [Bosma 2003]; 2-bromoethanol + H2O -> ethanol + bromide (low activity) [Bosma 2003]; 1,2,3-trichloropropane + H2O => 2,3-dichlorpropane-1-ol + chloride [Stsiapanava 2008]; 1-chlorobutane + H2O -> 1-butanol + chloride [Koudelakova 2011]; 1-iodobutane + H2O -> 1-butanol + iodide [Koudelakova 2011]; substrate specificity, overview [Koudelakova 2011]

Protein in Sphingobium indicum B90A: studied in [Sharma 2006, Raina 2008, Nagata 2015]; gene linB [Bala 2012]
Substrates and products in Sphingobium indicum B90A: 2,3,4,5,6-pentachlorohexanol + H2O -> tetrachlorocyclohexanediol + chloride [Sharma 2006]; beta-hexachlorocyclohexane + H2O -> 2,3,4,5,6-pentachlorocyclohexanol + chloride [Sharma 2006, Raina 2008]; beta-hexachlorocyclohexane + H2O -> 2,3,4,5,6-pentachlorocyclohexanol + chloride (no further degradation of product) [Sharma 2006]; gamma-hexachlorocyclohexane + H2O -> 2,3,4,5,6-pentachlorocyclohexanol + chloride [Sharma 2006]; gamma-hexachlorocyclohexane + H2O -> 2,3,4,5,6-pentachlorocyclohexanol + chloride (product: no further degradation of product) [Sharma 2006]; (1S,3S)-2,3,4,5,6-pentachlorocyclohexanol + H2O -> cis-2,3,5,6-tetrachlorocyclohexane-1,4-diol + chloride [Raina 2008]; 3,4,5,6-tetrachloro-2-cyclohexene-1-ol + H2O -> 2,5,6-trichloro-2-cyclohexene-1,4-diol + chloride [Raina 2008]; alpha-hexachlorocyclohexane + H2O -> beta-pentachlorocyclohexene + chloride [Raina 2008]; gamma-hexachlorocyclohexane is not a substrate for LinB [Raina 2008]; 1,1,2,3,4,5,6-heptachlorocyclohexane + H2O -> 2,3,4,4,5,6-hexachlorocyclohexanol + chloride [Bala 2012]; beta-hexachlorocyclohexane + H2O -> ? [Bala 2012]; epsilon-hexachlorocyclohexane + H2O -> pentachlorocyclohexanol + tetrachlorocyclohexane-1,4-diol + chloride (reaction modeling, overview) [Bala 2012]; gamma-hexachlorocyclohexane + H2O -> ? [Bala 2012]; various metabolites are formed from minor components of technical hexachlorocyclohexane mixtures, GC-MS analysis, overview [Bala 2012]

References:
[Prince 1994] Prince, R.C. Haloalkane dehalogenase caught in the act (1994), Trends Biochem. Sci., 19, 3-4.
[Damborsky 1999] Damborsky, J.; Koca, J. Analysis of the reaction mechnism and substrate specificity of haloalkane dehalogenases by sequential and structural comparisons (1999), Protein Eng., 12, 989-998.
[Bosma 2003] Bosma, T.; Pikkemaat, M.G.; Kingma, J.; Dijk, J.; Janssen, D.B. Steady-state and pre-steady-state kinetic analysis of halopropane conversion by a Rhodococcus haloalkane dehalogenase (2003), Biochemistry, 42, 8047-8053.
[Sharma 2006] Sharma, P.; Raina, V.; Kumari, R.; Malhotra, S.; Dogra, C.; Kumari, H.; Kohler, H.P.; Buser, H.R.; Holliger, C.; Lal, R. Haloalkane dehalogenase LinB is responsible for beta- and delta-hexachlorocyclohexane transformation in Sphingobium indicum B90A (2006), Appl. Environ. Microbiol., 72, 5720-5727.
[Olaniran 2004] Olaniran, A.O.; Pillay, D.; Pillay, B. Haloalkane and haloacid dehalogenase from aerobic bacterial isolates indigenous to contaminated sites in Africa demonstrate diverse substrate specificities (2004), Chemosphere, 55, 27-33.
[Banas 2006] Banas, P.; Otyepka, M.; Jerabek, P.; Petrek, M.; Damborsky, J. Mechanism of enhanced conversion of 1,2,3-trichloropropane by mutant haloalkane dehalogenase revealed by molecular modeling (2006), J. Comput. Aided Mol. Des., 20, 375-383.
[Ito 2007] Ito, M.; Prokop, Z.; Klvana, M.; Otsubo, Y.; Tsuda, M.; Damborsky, J.; Nagata, Y. Degradation of beta-hexachlorocyclohexane by haloalkane dehalogenase LinB from gamma-hexachlorocyclohexane-utilizing bacterium Sphingobium sp. MI1205 (2007), Arch. Microbiol., 188, 313-325.
[Silberstein 2007] Silberstein, M.; Damborsky, J.; Vajda, S. Exploring the binding sites of the haloalkane dehalogenase DhlA from Xanthobacter autotrophicus GJ10 (2007), Biochemistry, 46, 9239-9249.
[Chovancova 2007] Chovancova, E.; Kosinski, J.; Bujnicki, J.M.; Damborsky, J. Phylogenetic analysis of haloalkane dehalogenases (2007), Proteins, 67, 305-316.
[Stsiapanava 2008] Stsiapanava, A.; Koudelakova, T.; Lapkouski, M.; Pavlova, M.; Damborsky, J.; Smatanova, I.K. Crystals of DhaA mutants from Rhodococcus rhodochrous NCIMB 13064 diffracted to ultrahigh resolution: crystallization and preliminary diffraction analysis (2008), Acta Crystallogr. Sect. F, 64, 137-140.
[Prudnikova 2009] Prudnikova, T.; Mozga, T.; Rezacova, P.; Chaloupkova, R.; Sato, Y.; Nagata, Y.; Brynda, J.; Kuty, M.; Damborsky, J.; Smatanova, I.K. Crystallization and preliminary X-ray analysis of a novel haloalkane dehalogenase DbeA from Bradyrhizobium elkani USDA94 (2009), Acta Crystallogr. Sect. F, 65, 353-356.
[Raina 2008] Raina, V.; Rentsch, D.; Geiger, T.; Sharma, P.; Buser, H.R.; Holliger, C.; Lal, R.; Kohler, H.P. New metabolites in the degradation of alpha- and gamma-hexachlorocyclohexane (HCH): pentachlorocyclohexenes are hydroxylated to cyclohexenols and cyclohexenediols by the haloalkane dehalogenase LinB from Sphingobium indicum B90A (2008), J. Agric. Food Chem., 56, 6594-6603.
[Hasan 2011] Hasan, K.; Fortova, A.; Koudelakova, T.; Chaloupkova, R.; Ishitsuka, M.; Nagata, Y.; Damborsky, J.; Prokop, Z. Biochemical characteristics of the novel haloalkane dehalogenase DatA, isolated from the plant pathogen Agrobacterium tumefaciens C58 (2011), Appl. Environ. Microbiol., 77, 1881-1884.
[Koudelakova 2011] Koudelakova, T.; Chovancova, E.; Brezovsky, J.; Monincova, M.; Fortova, A.; Jarkovsky, J.; Damborsky, J. Substrate specificity of haloalkane dehalogenases (2011), Biochem. J., 435, 345-354.
[Bala 2012] Bala, K.; Geueke, B.; Miska, M.E.; Rentsch, D.; Poiger, T.; Dadhwal, M.; Lal, R.; Holliger, C.; Kohler, H.P. Enzymatic conversion of epsilon-hexachlorocyclohexane and a heptachlorocyclohexane isomer, two neglected components of technical hexachlorocyclohexane (2012), Environ. Sci. Technol., 46, 4051-4058.
[Biedermannova 2012] Biedermannova, L.; Prokop, Z.; Gora, A.; Chovancova, E.; Kovacs, M.; Damborsky, J.; Wade, R.C. A single mutation in a tunnel to the active site changes the mechanism and kinetics of product release in haloalkane dehalogenase LinB (2012), J. Biol. Chem., 287, 29062-29074.
[Gehret 2012] Gehret, J.J.; Gu, L.; Geders, T.W.; Brown, W.C.; Gerwick, L.; Gerwick, W.H.; Sherman, D.H.; Smith, J.L. Structure and activity of DmmA, a marine haloalkane dehalogenase (2012), Protein Sci., 21, 239-248.
[Guan 2014] Guan, L.; Yabuki, H.; Okai, M.; Ohtsuka, J.; Tanokura, M. Crystal structure of the novel haloalkane dehalogenase DatA from Agrobacterium tumefaciens C58 reveals a special halide-stabilizing pair and enantioselectivity mechanism (2014), Appl. Microbiol. Biotechnol., 98, 8573-8582.
[Nagata 2015] Nagata, Y.; Ohtsubo, Y.; Tsuda, M. Properties and biotechnological applications of natural and engineered haloalkane dehalogenases (2015), Appl. Microbiol. Biotechnol., 99, 9865-9881.
[Hasan 2013] Hasan, K.; Gora, A.; Brezovsky, J.; Chaloupkova, R.; Moskalikova, H.; Fortova, A.; Nagata, Y.; Damborsky, J.; Prokop, Z. The effect of a unique halide-stabilizing residue on the catalytic properties of haloalkane dehalogenase DatA from Agrobacterium tumefaciens C58 (2013), FEBS J., 280, 3149-3159.
[Novak 2014] Novak, H.R.; Sayer, C.; Isupov, M.N.; Gotz, D.; Spragg, A.M.; Littlechild, J.A. Biochemical and structural characterisation of a haloalkane dehalogenase from a marine Rhodobacteraceae (2014), FEBS Lett., 588, 1616-1622.
[Okai 2013] Okai, M.; Ohtsuka, J.; Imai, L.F.; Mase, T.; Moriuchi, R.; Tsuda, M.; Nagata, K.; Nagata, Y.; Tanokura, M. Crystal structure and site-directed mutagenesis analyses of haloalkane dehalogenase LinB from Sphingobium sp. strain MI1205 (2013), J. Bacteriol., 195, 2642-2651.
[Fung 2015a] Fung, H.; Gadd, M.; Drury, T.; Cheung, S.; Guss, J.; Coleman, N.; Matthews, J. Biochemical and biophysical characterisation of haloalkane dehalogenases DmrA and DmrB in Mycobacterium strain JS60 and their role in growth on haloalkanes (2015), Mol. Microbiol., 97, 439-453.
[Gross 2016] Gross, J.; Prokop, Z.; Janssen, D.; Faber, K.; Hall, M. Regio- and enantioselective sequential dehalogenation of rac-1,3-dibromobutane by haloalkane dehalogenase LinB (2016), ChemBioChem, 17, 1437-1441 .
[Wang 2019] Wang, F.; Song, T.; Jiang, H.; Pei, C.; Huang, Q.; Xi, H. Bacillus subtilis spore surface display of haloalkane dehalogenase DhaA (2019), Curr. Microbiol., 76, 1161-1167 .
[Fung 2015b] Fung, H.; Gadd, M.; Drury, T.; Cheung, S.; Guss, J.; Coleman, N.; Matthews, J. Biochemical and biophysical characterisation of haloalkane dehalogenases DmrA and DmrB in Mycobacterium strain JS60 and their role in growth on haloalkanes (2015), Mol. Microbiol., 97, 439-453 .